all-trans-heptaprenyl pyrophosphate biosynthesis

Organism: Arabidopsis thaliana
Source: AraCyc PMN 17

Reaction steps:
1. (2E,6E)-farnesyl pyrophosphate + 4 isopentenyl pyrophosphate => all-trans-heptaprenyl pyrophosphate + 4 pyrophosphate (EC 2.5.1.30; TRANS-HEXAPRENYLTRANSTRANSFERASE-RXN)
   enzyme: all-trans-heptaprenyl diphosphate synthase, encoded by SPS1 (AT1G78510); located in endoplasmic reticulum; evidence: PMID 12437513, 15653808, 15784989. Note: The Arabidopsis thaliana SPS1 gene was shown to encode a protein with polyprenyl diphosphate synthase activity [PMID 12437513, 15653808]. This was assessed both by phenotypical complementation of the Schizosaccharomyces pombe mutant strain Δdps1 and Δdls1 [PMID 15653808] (note that the recombinant protein was a 45-aminoacid mitochondrial targeting signal from Ppt1, which is known to be located in the mitochondria) and the purification and assay of a recombinant form of the protein [PMID 12437513]. In the latter experiment, it was shown that the enzyme can use FPP or GGPP as substrate and catalyzes the formation of a variety of polyprenyl diphosphate products ranging from C25 (geranylgeranyl pyrophosphate) to C45 (all-trans-nonaprenyl diphosphate) (SPP) but the majority is released as SPP especially when GGPP is used as the substrate [PMID 12437513]. Further enzyme characterization demonstrated that GGPP is preferred as a substrate over FPP [PMID 12437513]. Arabidopsis thaliana possesses two isozymes that catalyze the same reaction. SPS2 supplies the precursor of the plastoquinone side-chain, while SPS1 contributes to the biosynthesis of the ubiquinone side-chain [PMID 15784989].
   enzyme: heptaprenyl diphosphate synthase, encoded by AT1G36623, AT5G58782, AT5G58784
   enzyme: all-trans-heptaprenyl diphosphate synthase, encoded by SPS2 (AT1G17050); located in chloroplast; evidence: PMID 15653808, 12437513, 15784989. Note: The Arabidopsis thaliana SPS2 gene was shown to encode a protein with polyprenyl diphosphate synthase activity [PMID 15653808]. This was assessed by phenotypical complementation of the Schizosaccharomyces pombe mutant strains Δdps1 and Δdls1 [PMID 15653808] (note that the recombinant protein was a 45-aminoacid mitochondrial targeting signal from Ppt1, which is known to be located in the mitochondria) and the purification and assay of a recombinant form of the protein [PMID 12437513]. Arabidopsis thaliana possesses two isozymes that catalyze the same reaction. SPS2 supplies the precursor of the plastoquinone side-chain, while SPS1 contributes to the biosynthesis of the ubiquinone side-chain [PMID 15784989]. Characterization of the enzyme in vitro shows that SPS2 can use FPP or GGPP as substrates and catalyzes the formation of a variety of polyprenyl diphosphate products ranging from C25 (geranylgeranyl pyrophosphate) to C45 (all-trans-nonaprenyl diphosphate) (SPP) but the majority is released as SPP [PMID 15784989], especially when GGPP is used as the substrate. GGPP is the preferred substrate over FPP for SPS2 [PMID 15784989] and SPS1[PMID 12437513]
   enzyme: heptaprenyl diphosphate synthase, encoded by AT5G58780; evidence: PMID 22883514. Note: In addition to dolichols as glycosyl carrier lipids, seed plants have abundant polyprenols. However, the physiological significance of these polyprenols has not been elucidated because of limited information regarding cis-prenyltransferases (cPTs) which catalyze the formation of the structural backbone of Z,E-mixed polyisoprenoids. In the comprehensive identification and characterization of cPT homologues from Arabidopsis thaliana, AtHEPS was identified as a novel cis,trans-mixed heptaprenyl diphosphate synthase. AtHEPS heterologously expressed in Escherichia coli catalyzed the formation of C(35) polyisoprenoid as a major product, independent of the chain lengths of all-trans allylic primer substrates. Kinetic analyses revealed that farnesyl diphosphate was the most favorable for AtHEPS among the allylic substrates tested suggesting that AtHEPS was responsible for the formation of C(35) betulaprenol. AtHEPS partially suppressed the phenotypes of a yeast cPT mutant deficient in the biosynthesis of dolichols. Moreover, in A. thaliana cells, subcellular localization of AtHEPS on the endoplasmic reticulum was shown by using green fluorescent protein fused proteins. However, a cold-stress-inducible expression of AtHEPS suggested that AtHEPS and its product might function in response to abiotic stresses rather than in cell maintenance as a glycosyl carrier lipid on the endoplasmic reticulum [PMID 22883514].

Genes (7): SPS1, AT1G36623, SPS2, cPT6, AT5G58784, cPT5, cPT4

Identifier: PWY-5807
Pathway class: All-trans Polyprenyl Diphosphate Biosynthesis
Linked pathways: (2E,6E)-farnesyl pyrophosphate -> trans, trans-farnesyl pyrophosphate biosynthesis
References: PMID 7022156

Summary:
Supporting evidence for this pathway in Arabidopsis thaliana col: This pathway is on the list of Accept-If-Predicted Pathways (AIPP) generated for the COMET project, which includes pathways that are present widely throughout the plant kingdom. The AIPP list contains pathways that are automatically accepted if they are predicted for any plant species database. However, AIPP pathways are not automatically imported into databases if they are not predicted by the Pathologic program. Summary from MetaCyc: In this pathway multiple units of isopentenyl pyrophosphate (IPP) undergo a series of polymerizations to form a polyisoprenoid chain. The sequential addition of isoprenyl units to (2E,6E)-farnesyl pyrophosphate is performed by polyprenyl diphosphate synthase enzymes such as the Escherichia coli enzyme octaprenyl diphosphate synthase. Additional isoprenoid units are added to a maximal length that is determined by the specific enzyme. Most organisms generate polyprenyl chains of predominantly one length. Once completed, the polyprenyl chain is incorporated into other molecules, such as quinones. The enzyme that attaches the polyprenyl chain to the quinone precursor molecule does not have a preference towards a particular length. Thus, the length of the polyprenyl chain in the mature quinone molecule is determined by the predominant polyprenyl diphosphate synthase enzyme of the organism. In most organisms there is one type of a predominant quinone, with a specific polyprenyl chain length. However, most organisms also have minor amounts of quinones with a different polyprenyl chain length. Organisms whose main quinone contains a chain of 7 isoprenyl units include some Gram-negative bacteria (for example, the gliding bacterium Flexibacter elegans and the phototroph Allochromatium vinosum strain D), but mostly Gram-positive bacteria, such as many members of the Bacillus, Staphylococcus and Listeria genera. For a review detailing the polyprenyl chain length in different bacteria, see [PMID 7022156].
